Organism: Pseudomonas aeruginosa PAO1
Location: Unknown
Specific function: protein binding

## Gene Ontology
Function: protein binding

Protein: hypothetical protein (PA4667)